Interferon regulatory factor 5 regulates B cell proliferation and cell cycle
B Cell-Intrinsic Role for IRF5 in TLR9/BCR-Induced Human B Cell Activation, Proliferation, and Plasmablast Differentiation. Saurav De, et al. Front Immunol. 2017;8:1938. PMC5768180, Figure 7

Interferon regulatory factor 5 regulates B cell proliferation and cell cycle. Similar to Figure C showing the overall downregulation of the cell cycle and DNA damage signaling pathway from ChIP-Seq and RNA-Seq datasets. Genes are shown as being either upregulated (red) or downregulated (blue) when compared to Mock untreated (NT). Representative expression is shown in four sections of each gene box as depicted in the Legend.

Text mining of the figure suggests these Homo sapiens genes: PRKDC, ATR, ATM, SKP2, YWHAE, APC, YWHAG, CDC20, YWHAH, PCNA, YWHAZ, MPP2, CDK2, RBL1, MCM2, E2F2, HDAC7
